Hexadecadienoic Acid (cpd29958) in ModelSEED biochemistry

Formed in:
- NADH + O2 + H+ + hexadecenoate <=> 2 H2O + NAD + Hexadecadienoic Acid (rxn33902, EC 1.14.99.-)
Consumed in:
- NADH + O2 + 3 H+ + Hexadecadienoic Acid <=> 2 H2O + NAD + Hexadecatrienoic Acid (rxn33903, EC 1.14.99.-)
- ATP + CoA + Hexadecadienoic Acid <=> PPi + AMP + C (rxn33914, EC 6.2.1.3)